Causal activity model. Organism: Schizosaccharomyces pombe, Schizosaccharomyces pombe 972h-.

1. ATP:3'-cytidine-cytidine-tRNA adenylyltransferase activity, enabled by cca2 [GO_REF:0000033, PMID 30528393]
   occurs in: mitochondrial matrix [GO_REF:0000111]
   part of: mitochondrial tRNA 3'-end processing [GO_REF:0000033, PMID 30528393]
   is constitutively upstream of step 3 (pgp1 tRNA N(6)-L-threonylcarbamoyladenine synthase activity) [GO_REF:0000033, PMID 30528393]
2. L-threonylcarbamoyladenylate synthase activity, enabled by sua5 [GO_REF:0000116]
   occurs in: mitochondrial matrix [GO_REF:0000111]
   part of: mitochondrial tRNA threonylcarbamoyladenosine modification [PMID 25038083]
   provides input for step 3 (pgp1 tRNA N(6)-L-threonylcarbamoyladenine synthase activity) [GO_REF:0000116]
3. tRNA N(6)-L-threonylcarbamoyladenine synthase activity, enabled by pgp1 [GO_REF:0000024]
   occurs in: mitochondrial matrix [GO_REF:0000111]
   part of: mitochondrial tRNA threonylcarbamoyladenosine modification [GO_REF:0000033]
   is constitutively upstream of step 4 (grs1 glycine-tRNA ligase activity) [GO_REF:0000024]
4. glycine-tRNA ligase activity, enabled by grs1 [PMID 10874035]
   input: glycine zwitterion (located in mitochondrial matrix) [GO_REF:0000033, PMID 20106903]; SPMITTRNAGLY.01
   occurs in: mitochondrial matrix [GO_REF:0000111]
   part of: tRNA aminoacylation for mitochondrial protein translation [PMID 10874035]
   provides input for step 5 (tuf1 protein-macromolecule adaptor activity) [GO_REF:0000033, PMID 20106903]
5. protein-macromolecule adaptor activity, enabled by tuf1 [PMID 28132884]
   input: alpha-aminoacyl-tRNA; mitochondrial small ribosomal subunit
   occurs in: mitochondrial matrix [GO_REF:0000024]
   part of: mitochondrial translational elongation [GO_REF:0000033, PMID 15695360]

Gene products: SPMITTRNAGLY.01, cca2, grs1, pgp1, sua5, tuf1

Model: mitochondrial tRNA modification (GO:0070900 ) (glycine)